(Fruf)1 (*)2
KEGG glycan G10499

[Properties]
- Composition: (Fruf)1 (*)2

[Comment]
- Same as: C06215

[Cross-references]
- GlyTouCan: G53723QX
